Data on one enzyme class from the literature (BRENDA)
Reaction: UDP-glucose + Vomilenine = UDP + Raucaffricine

Natural substrates and products:
- UDP-glucose + vomilenine -> UDP + raucaffricine; Rauvolfia serpentina [Ruyter 1991, Lutterbach 1994]
- UDP-glucose + vomilenine <=> UDP + raucaffricine; Rauvolfia serpentina [Schuebel 1986, Warzecha 1999, Warzecha 2000]

Substrates and products:
- strictosidine + UDP -> ? (recombinant enzyme); Rauvolfia serpentina [Warzecha 2000]

Inhibitors (-):
- (phenylmethyl)sulfonyl fluoride (strong inhibition at 10 mM); Rauvolfia serpentina [Ruyter 1991]
- 1,10-phenanthroline (strong inhibition at 5 mM); Rauvolfia serpentina [Ruyter 1991]
- 5,5'-dithiobis(2-nitrobenzoic acid) (strong inhibition at 1.25 mM); Rauvolfia serpentina [Ruyter 1991]
- Cu2+ (complete inhibition at 10 mM); Rauvolfia serpentina [Ruyter 1991]
- D-fructose; Rauvolfia serpentina [Schuebel 1986]
- D-glucose; Rauvolfia serpentina [Schuebel 1986]
- EDTA (strong inhibition at 5 mM); Rauvolfia serpentina [Ruyter 1991]
- Fe3+ (complete inhibition at 10 mM); Rauvolfia serpentina [Ruyter 1991]
- Hg2+ (complete inhibition at 10 mM); Rauvolfia serpentina [Ruyter 1991]
- p-Hydroxybenzaldehyde (strong inhibition at 5 mM); Rauvolfia serpentina [Ruyter 1991]
- Zn2+ (complete inhibition at 10 mM); Rauvolfia serpentina [Ruyter 1991]

KM:
- 0.04 mM for Vomilenine; Rauvolfia serpentina [Ruyter 1991]
- 0.8 mM for UDP-glucose; Rauvolfia serpentina [Ruyter 1991]
- 1.3 mM for Raucaffricine; Rauvolfia serpentina [Warzecha 2000]
- 1.8 mM for strictosidine; Rauvolfia serpentina [Warzecha 2000]

Specific activity:
- 0.5 µkat/mg; Rauvolfia serpentina [Warzecha 2000]
- 136 pkat/mg; Rauvolfia verticillata [Schuebel 1986]
- 2.6 nkat/mg; Rauvolfia serpentina [Warzecha 2000]
- 253 pkat/mg; Rauwolfia caffra [Schuebel 1986]
- 469 nkat/mg; Rauvolfia serpentina [Warzecha 1999]
- 52 pkat/mg; Rauvolfia mannii [Schuebel 1986]
- 538 pkat/mg; Rauvolfia serpentina [Schuebel 1986]

Localisation:
- membrane; Rauvolfia serpentina [Lutterbach 1994]
- microsome; Rauvolfia serpentina [Schuebel 1986]

Source tissue:
- root; Rauvolfia serpentina [Schuebel 1986]

Post-translational modification:
- no glycosylation; Rauvolfia serpentina [Warzecha 1999]

Molecular weight:
- 61000 Da (gel filtration); Rauvolfia serpentina [Warzecha 1999]
- 66600 Da (gel filtration); Rauvolfia serpentina [Schuebel 1986]

pH optimum:
- 5.1; Rauvolfia serpentina [Schuebel 1986]
- 6.3; Rauvolfia serpentina [Schuebel 1986]

pH range:
- 4-7; Rauvolfia serpentina [Schuebel 1986]

Temperature optimum:
- 38 °C; Rauvolfia serpentina [Schuebel 1986]
- 50 °C; Rauvolfia serpentina [Ruyter 1991]

Thermal stability:
- 55 °C (30 min, 50% of activity left); Rauvolfia serpentina [Schuebel 1986]

Stability:
- 2-mercaptoethanol stabilizes transferase activity; Rauvolfia serpentina [Ruyter 1991]
- ascorbic acid stabilizes transferase activity; Rauvolfia serpentina [Ruyter 1991]
- dithioerythritol stabilizes transferase activity; Rauvolfia serpentina [Ruyter 1991]

Storage:
- -20°C, 3 weeks, no loss in activity; Rauvolfia serpentina [Ruyter 1991]
- 4°C, 6 month, 30% loss in activity; Rauvolfia serpentina [Schuebel 1986]

Cloning:
- expression in Escherichia coli; Rauvolfia serpentina [Warzecha 2000]

Enzyme: EC 2.4.1.219: vomilenine glucosyltransferase.
Class: Transferases > Glycosyltransferases > Hexosyltransferases
Synonyms: beta-glycosyltransferase, D-glycosyltransferase, exo-beta-glycosyltransferase, glycose transferase, raucaffricine beta-D-glucosidase, raucaffricine beta-glucosidase, raucaffricine O-beta-D-glucosidase, transglucosidase, transglucosylase, UDPG:vomilenine 21-beta-D-glycosyltransferase, vomilenine glycosyltransferase
KEGG pathways: Biosynthesis of secondary metabolites; Indole alkaloid biosynthesis
MetaCyc pathways: ajmaline and sarpagine biosynthesis
Protein:
- Rauvolfia mannii, Rauvolfia serpentina, Rauvolfia verticillata, Rauwolfia caffra [Schuebel 1986, Ruyter 1991, Lutterbach 1994, Warzecha 1999, Warzecha 2000]

References:
[Schuebel 1986] Schuebel, H.; Stoeckigt, J.; Feicht, R.; Simon, H. Partial purification and characterization of raucaffricine beta-D-glucosidase from plant cell-suspension cultures of Rauwolfia serpentina Benth (1986), Helv. Chim. Acta, 69, 538-547.
[Ruyter 1991] Ruyter, C.M.; Stoeckigt, J.H.H. Enzymatic formation of Raucaffricine, the major indole alkaloid of Rauwolfia serpentina cell-suspension cultures (1991), Helv. Chim. Acta, 74, 1707-1712.
[Lutterbach 1994] Lutterbach, R.; Ruyter, C.M.; Stoeckigt, J. Isolation and characterization of an UDPG-dependent glucosyltransferase activity from Rauwolfia serpentina Benth. cell suspension cultures (1994), Can. J. Chem., 72, 51-55.
[Warzecha 1999] Warzecha, H.; Obitz, P.; Stockigt, J. Purification, partial amino acid sequence and structure of the product of raucaffricine-O-beta-D-glucosidase from plant cell cultures of Rauwolfia serpentina (1999), Phytochemistry, 50, 1099-1109.
[Warzecha 2000] Warzecha, H.; Gerasimenko, I.; Kutchan, T.M.; Stockigt, J. Molecular cloning and functional bacterial expression of a plant glucosidase specifically involved in alkaloid biosynthesis (2000), Phytochemistry, 54, 657-666.